MNXR122359: RXN-8526.c

Reaction: Palustric acid + NADP(+) + H2O = H(+) + O2 + NADPH + Palustradienal
Mass and charge balanced.
EC numbers: 1.14.13; 1.14.13.-

The same reaction in each source database:
- MetaCyc RXN-8526: palustradienal + NADPH + dioxygen => palustric acid + NADP+ + H2O
- ModelSEED rxn24983 (RXN-8526.c): NADPH + O2 + Palustradienal = H2O + NADP + NSC 148945
